MNXR165429: reaction in the MetaNetX namespace

Reaction: L-lysyl(36)-[histone H3] (MNXM1091314) + formaldehyde (MNXM1364673) + CO2 (MNXM13) + succinate (MNXM25) = N(6)-methyl-L-lysyl(36)-[histone H3] (MNXM1091315) + 2-oxoglutarate (MNXM1368744) + O2 (MNXM735438)
Not balanced or not checked.
Compounds:
- L-lysyl(36)-[histone H3] (MNXM1091314; rheaG:9785)
- formaldehyde (MNXM1364673; chebi:16842), CH2O, charge 0, SMILES [H]C([H])=O
- CO2 (MNXM13; chebi:16526), CO2, charge 0, SMILES O=C=O
- succinate (MNXM25; chebi:30031), C4H4O4, charge -2, SMILES O=C([O-])CCC(=O)[O-]
- N(6)-methyl-L-lysyl(36)-[histone H3] (MNXM1091315; rheaG:9786)
- 2-oxoglutarate (MNXM1368744; chebi:16810), C5H4O5, charge -2, SMILES O=C([O-])CCC(=O)C(=O)[O-]
- O2 (MNXM735438; chebi:15379), O2, charge 0, SMILES O=O

The same reaction in each source database:
- Rhea 10784: N(6)-methyl-L-lysyl(36)-[histone H3] + 2-oxoglutarate + O2 = L-lysyl(36)-[histone H3] + formaldehyde + succinate + CO2
